NUFIP1 (Homo sapiens): relations recorded in Comparative Toxicogenomics Database
This database curates links between chemicals and genes. Its gene-to-gene pairs are inferred by rule, often only because both genes are linked to the same chemical, so the cited papers may not show a direct effect.

NUFIP1 has its expression controlled by NOG [PMID 27188386].
NUFIP1 is affected by 17beta-estradiol [PMID 31614463]; Aflatoxin B2 alpha [PMID 30157460]; CGP 52608 [PMID 28238834]; N(alpha)-methyl-L-tryptophan [PMID 31054353]; aflatoxin B1 [PMID 27153756]; benzo[a]pyrene [PMID 27901495, 30157460]; benzo[e]pyrene [PMID 30157460]; cisplatin [PMID 27392435, 27594783]; cyclosporin A [PMID 25562108]; deoxynivalenol [PMID 31863870, 35307453]; dorsomorphin [PMID 27188386]; doxorubicin [PMID 29803840]; ethyl methanesulfonate [PMID 23649840]; formaldehyde [PMID 20655997]; methapyrilene [PMID 30157460]; perfluorohexanesulfonic acid [PMID 25812627]; perfluorononanoic acid [PMID 25812627]; perfluorooctanoic acid [PMID 25812627]; phenylmercury acetate [PMID 26272509, 27188386]; ribonucleotide; sunitinib [PMID 31533062]; urethane [PMID 28818685].
NUFIP1 is in a complex with RORA.